L-histidine degradation into L-glutamate in Salinispora arenicola (strain CNS-205)

Class: Amino-acid degradation

Sub-pathway: N-formimidoyl-L-glutamate from L-histidine
Step 3 of 3: Imidazolonepropionase, gene hutI (Sare_0997), UniProt A8M4I4, EC 3.5.2.7
  4-imidazolone-5-propanoate + H2O = N-formimidoyl-L-glutamate [RHEA:23660]
  Cofactors: Zn(2+), Fe(3+)
  Location: Cytoplasm
  Function: Catalyzes the hydrolytic cleavage of the carbon-nitrogen bond in imidazolone-5-propanoate to yield N-formimidoyl-L-glutamate. It is the third step in the universal histidine degradation pathway.
  Evidence for the pathway: by sequence model
